# DHPS
Organism: Homo sapiens
Identifier: P49366
Protein name: Deoxyhypusine synthase

Regulation collected from pathway and interaction resources:
1. MAPK3 (Mitogen-activated protein kinase 3) acts on DHPS [HINT, HuRI, IntAct, Lit-BM-17, PhosphoSite; PMID 25852190, 26496610, 32707033, 24722188, 32296183, 23602568, 32989218]
2. MAPK1 (Mitogen-activated protein kinase 1) acts on DHPS [HINT, PhosphoSite; PMID 33961781, 34591642]
3. ATM (Serine-protein kinase ATM) acts on DHPS [SPIKE; PMID 17525332]
4. ATR (Serine/threonine-protein kinase ATR) acts on DHPS [SPIKE; PMID 18077418]
5. E2F4 (Transcription factor E2F4) induces transcription of DHPS [DoRothEA-A, HTRI, HTRIdb, PAZAR, DoRothEA confidence A; PMID 11799066]
6. E2F6 (Transcription factor E2F6) induces transcription of DHPS [HTRI, HTRIdb, DoRothEA confidence D; PMID 12909625]
7. FOXP3 (Forkhead box protein P3) regulates transcription of DHPS [HTRIdb; PMID 20554955]
8. Phosphorylation at Ser233 by MAPK3 [PhosphoSite]; MAPK1 [PhosphoSite]
9. Binding partners, no direction known: DHPS [HINT, HPRD, HuRI, IntAct; PMID 15100216, 32142284, 32235505, 34345355, 36973244, 9493264, 25416956, 32296183]; EIF5A2 [HINT, HPRD, HuRI, IntAct, SPIKE; PMID 33961781, 16189514, 25416956, 32296183]; NIF3L1 [HPRD, IntAct, SPIKE; PMID 16189514, 19060904, 16713569]; NUDT18 [HPRD, IntAct, SPIKE; PMID 16189514, 19060904, 17145710]; RAB27B [HuRI, IntAct; PMID 25416956, 32296183]; RPL9P7 [HINT, HPRD, HuRI, IntAct, SPIKE; PMID 33961781, 16189514, 25416956, 32296183]

Intercellular roles and location: intracellular